ALDH1A1: pathway-derived functional interactions
Reactome functional interaction network. Organism: Homo sapiens.

ALDH1A1 is acted on by [expression control] TLX1.